# Dual specificity tyrosine-phosphorylation-regulated kinase 1A (gene DYRK1A, UniProt Q13627, HMDBP09525, locus 21q22.13); also called Dual specificity YAK1-related kinase, HP86, MNBH, Protein kinase minibrain homolog, hMNB

Organism: Homo sapiens
Type: enzyme
EC: 2.7.11.23, 2.7.12.1
Location: Nucleus speckle
General function: Involved in protein kinase activity
Specific function: May play a role in a signaling pathway regulating nuclear functions of cell proliferation. Phosphorylates serine, threonine and tyrosine residues in its sequence and in exogenous substrates
Domains: Pkinase (PF00069)

## Associated metabolites
Adenosine triphosphate; ADP

## Gene Ontology
Function: atp binding; protein serine/threonine kinase activity; protein kinase activity; binding; adenyl ribonucleotide binding; adenyl nucleotide binding; purine nucleoside binding; nucleoside binding; kinase activity; transferase activity, transferring phosphorus-containing groups; transferase activity; catalytic activity
Process: cellular metabolic process; phosphorus metabolic process; phosphate metabolic process; phosphorylation; protein amino acid phosphorylation; metabolic process

## References
PMID 15592455, PMID 19690332, PMID 18691976, PMID 18088087, PMID 19413330, PMID 18083107, PMID 19534553, PMID 17389395, PMID 17344846, PMID 9503011, PMID 17192257, PMID 14500717, PMID 14593110, PMID 8975710, PMID 8872470, PMID 8769099, PMID 9037601, PMID 10329007